Cyp51 (MGI:MGI:106040)
Organism: Mus musculus
Type: Gene Ontology causal activity model

Annotated activities:
- Cyp51 acts causally upstream of or within cholesterol biosynthetic process [author statement supported by traceable reference: PMID 10864439]
- Cyp51 has sterol 14-demethylase activity [author statement supported by traceable reference: PMID 10864439]